Curated chemical-gene interactions, Comparative Toxicogenomics Database (part 57 of 110)
Organism: Homo sapiens

- [NOG protein co-treated with Valproic Acid co-treated with the compound co-treated with 4-(5-benzo(1,3)dioxol-5-yl-4-pyridin-2-yl-1H-imidazol-2-yl)benzamide] results in increased expression of MGAT5 mRNA (PMID 27188386)
- [NOG protein co-treated with Phenylmercuric Acetate co-treated with the compound co-treated with 4-(5-benzo(1,3)dioxol-5-yl-4-pyridin-2-yl-1H-imidazol-2-yl)benzamide] results in decreased expression of MGAT5B mRNA (PMID 27188386)
- [NOG protein co-treated with Phenylmercuric Acetate co-treated with the compound co-treated with 4-(5-benzo(1,3)dioxol-5-yl-4-pyridin-2-yl-1H-imidazol-2-yl)benzamide] results in increased expression of MGLL mRNA (PMID 27188386)
- [NOG protein co-treated with trichostatin A co-treated with the compound co-treated with 4-(5-benzo(1,3)dioxol-5-yl-4-pyridin-2-yl-1H-imidazol-2-yl)benzamide] results in increased expression of MGST1 mRNA (PMID 27188386)
- [NOG protein co-treated with Valproic Acid co-treated with the compound co-treated with 4-(5-benzo(1,3)dioxol-5-yl-4-pyridin-2-yl-1H-imidazol-2-yl)benzamide] results in increased expression of MGST1 mRNA (PMID 27188386)
- [NOG protein co-treated with Vorinostat co-treated with the compound co-treated with 4-(5-benzo(1,3)dioxol-5-yl-4-pyridin-2-yl-1H-imidazol-2-yl)benzamide] results in increased expression of MGST1 mRNA (PMID 27188386)
- [NOG protein co-treated with entinostat co-treated with the compound co-treated with 4-(5-benzo(1,3)dioxol-5-yl-4-pyridin-2-yl-1H-imidazol-2-yl)benzamide] results in increased expression of MGST2 mRNA (PMID 27188386)
- [NOG protein co-treated with Phenylmercuric Acetate co-treated with the compound co-treated with 4-(5-benzo(1,3)dioxol-5-yl-4-pyridin-2-yl-1H-imidazol-2-yl)benzamide] results in increased expression of MGST2 mRNA (PMID 27188386)
- [NOG protein co-treated with Panobinostat co-treated with the compound co-treated with 4-(5-benzo(1,3)dioxol-5-yl-4-pyridin-2-yl-1H-imidazol-2-yl)benzamide] results in increased expression of MIA mRNA (PMID 27188386)
- [NOG protein co-treated with trichostatin A co-treated with the compound co-treated with 4-(5-benzo(1,3)dioxol-5-yl-4-pyridin-2-yl-1H-imidazol-2-yl)benzamide] results in increased expression of MIA mRNA (PMID 27188386)
- [NOG protein co-treated with Valproic Acid co-treated with the compound co-treated with 4-(5-benzo(1,3)dioxol-5-yl-4-pyridin-2-yl-1H-imidazol-2-yl)benzamide] results in increased expression of MIA mRNA (PMID 27188386)
- [NOG protein co-treated with Vorinostat co-treated with the compound co-treated with 4-(5-benzo(1,3)dioxol-5-yl-4-pyridin-2-yl-1H-imidazol-2-yl)benzamide] results in increased expression of MIA mRNA (PMID 27188386)
- [NOG protein co-treated with belinostat co-treated with the compound co-treated with 4-(5-benzo(1,3)dioxol-5-yl-4-pyridin-2-yl-1H-imidazol-2-yl)benzamide] results in decreased expression of MIAT mRNA (PMID 27188386)
- [NOG protein co-treated with entinostat co-treated with the compound co-treated with 4-(5-benzo(1,3)dioxol-5-yl-4-pyridin-2-yl-1H-imidazol-2-yl)benzamide] results in decreased expression of MIAT mRNA (PMID 27188386)
- [NOG protein co-treated with Panobinostat co-treated with the compound co-treated with 4-(5-benzo(1,3)dioxol-5-yl-4-pyridin-2-yl-1H-imidazol-2-yl)benzamide] results in decreased expression of MIAT mRNA (PMID 27188386)
- [NOG protein co-treated with p-Chloromercuribenzoic Acid co-treated with the compound co-treated with 4-(5-benzo(1,3)dioxol-5-yl-4-pyridin-2-yl-1H-imidazol-2-yl)benzamide] results in increased expression of MIAT mRNA (PMID 27188386)
- [NOG protein co-treated with Phenylmercuric Acetate co-treated with the compound co-treated with 4-(5-benzo(1,3)dioxol-5-yl-4-pyridin-2-yl-1H-imidazol-2-yl)benzamide] results in decreased expression of MIAT mRNA (PMID 27188386)
- [NOG protein co-treated with trichostatin A co-treated with the compound co-treated with 4-(5-benzo(1,3)dioxol-5-yl-4-pyridin-2-yl-1H-imidazol-2-yl)benzamide] results in decreased expression of MIAT mRNA (PMID 27188386)
- [NOG protein co-treated with Valproic Acid co-treated with the compound co-treated with 4-(5-benzo(1,3)dioxol-5-yl-4-pyridin-2-yl-1H-imidazol-2-yl)benzamide] results in decreased expression of MIAT mRNA (PMID 27188386)
- [NOG protein co-treated with Vorinostat co-treated with the compound co-treated with 4-(5-benzo(1,3)dioxol-5-yl-4-pyridin-2-yl-1H-imidazol-2-yl)benzamide] results in decreased expression of MIAT mRNA (PMID 27188386)
- [NOG protein co-treated with Valproic Acid co-treated with the compound co-treated with 4-(5-benzo(1,3)dioxol-5-yl-4-pyridin-2-yl-1H-imidazol-2-yl)benzamide] results in decreased expression of MIB2 mRNA (PMID 27188386)
- [NOG protein co-treated with trichostatin A co-treated with the compound co-treated with 4-(5-benzo(1,3)dioxol-5-yl-4-pyridin-2-yl-1H-imidazol-2-yl)benzamide] results in decreased expression of MICAL1 mRNA (PMID 27188386)
- [NOG protein co-treated with Valproic Acid co-treated with the compound co-treated with 4-(5-benzo(1,3)dioxol-5-yl-4-pyridin-2-yl-1H-imidazol-2-yl)benzamide] results in decreased expression of MICAL1 mRNA (PMID 27188386)
- [NOG protein co-treated with Valproic Acid co-treated with the compound co-treated with 4-(5-benzo(1,3)dioxol-5-yl-4-pyridin-2-yl-1H-imidazol-2-yl)benzamide] results in increased expression of MICAL2 mRNA (PMID 27188386)
- [NOG protein co-treated with methylmercuric chloride co-treated with the compound co-treated with 4-(5-benzo(1,3)dioxol-5-yl-4-pyridin-2-yl-1H-imidazol-2-yl)benzamide] results in increased expression of MICALL1 mRNA (PMID 27188386)
- [NOG protein co-treated with Panobinostat co-treated with the compound co-treated with 4-(5-benzo(1,3)dioxol-5-yl-4-pyridin-2-yl-1H-imidazol-2-yl)benzamide] results in increased expression of MICALL1 mRNA (PMID 27188386)
- [NOG protein co-treated with Phenylmercuric Acetate co-treated with the compound co-treated with 4-(5-benzo(1,3)dioxol-5-yl-4-pyridin-2-yl-1H-imidazol-2-yl)benzamide] results in increased expression of MICALL1 mRNA (PMID 27188386)
- [NOG protein co-treated with trichostatin A co-treated with the compound co-treated with 4-(5-benzo(1,3)dioxol-5-yl-4-pyridin-2-yl-1H-imidazol-2-yl)benzamide] results in increased expression of MICALL1 mRNA (PMID 27188386)
- [NOG protein co-treated with Valproic Acid co-treated with the compound co-treated with 4-(5-benzo(1,3)dioxol-5-yl-4-pyridin-2-yl-1H-imidazol-2-yl)benzamide] results in increased expression of MICALL1 mRNA (PMID 27188386)
- [NOG protein co-treated with entinostat co-treated with the compound co-treated with 4-(5-benzo(1,3)dioxol-5-yl-4-pyridin-2-yl-1H-imidazol-2-yl)benzamide] results in increased expression of MICB mRNA (PMID 27188386)
- [NOG protein co-treated with methylmercuric chloride co-treated with the compound co-treated with 4-(5-benzo(1,3)dioxol-5-yl-4-pyridin-2-yl-1H-imidazol-2-yl)benzamide] results in increased expression of MICB mRNA (PMID 27188386)
- [NOG protein co-treated with Panobinostat co-treated with the compound co-treated with 4-(5-benzo(1,3)dioxol-5-yl-4-pyridin-2-yl-1H-imidazol-2-yl)benzamide] results in increased expression of MICB mRNA (PMID 27188386)
- [NOG protein co-treated with trichostatin A co-treated with the compound co-treated with 4-(5-benzo(1,3)dioxol-5-yl-4-pyridin-2-yl-1H-imidazol-2-yl)benzamide] results in increased expression of MICB mRNA (PMID 27188386)
- [NOG protein co-treated with Valproic Acid co-treated with the compound co-treated with 4-(5-benzo(1,3)dioxol-5-yl-4-pyridin-2-yl-1H-imidazol-2-yl)benzamide] results in increased expression of MICB mRNA (PMID 27188386)
- [NOG protein co-treated with Valproic Acid co-treated with the compound co-treated with 4-(5-benzo(1,3)dioxol-5-yl-4-pyridin-2-yl-1H-imidazol-2-yl)benzamide] results in increased expression of MICOS10P1 mRNA (PMID 27188386)
- [NOG protein co-treated with trichostatin A co-treated with the compound co-treated with 4-(5-benzo(1,3)dioxol-5-yl-4-pyridin-2-yl-1H-imidazol-2-yl)benzamide] results in decreased expression of MICU3 mRNA (PMID 27188386)
- [NOG protein co-treated with Phenylmercuric Acetate co-treated with the compound co-treated with 4-(5-benzo(1,3)dioxol-5-yl-4-pyridin-2-yl-1H-imidazol-2-yl)benzamide] results in decreased expression of MID1 mRNA (PMID 27188386)
- [NOG protein co-treated with Valproic Acid co-treated with the compound co-treated with 4-(5-benzo(1,3)dioxol-5-yl-4-pyridin-2-yl-1H-imidazol-2-yl)benzamide] results in decreased expression of MID1 mRNA (PMID 27188386)
- [NOG protein co-treated with entinostat co-treated with the compound co-treated with 4-(5-benzo(1,3)dioxol-5-yl-4-pyridin-2-yl-1H-imidazol-2-yl)benzamide] results in increased expression of MID1IP1 mRNA (PMID 27188386)
- [NOG protein co-treated with Panobinostat co-treated with the compound co-treated with 4-(5-benzo(1,3)dioxol-5-yl-4-pyridin-2-yl-1H-imidazol-2-yl)benzamide] results in increased expression of MID1IP1 mRNA (PMID 27188386)
- [NOG protein co-treated with trichostatin A co-treated with the compound co-treated with 4-(5-benzo(1,3)dioxol-5-yl-4-pyridin-2-yl-1H-imidazol-2-yl)benzamide] results in increased expression of MID1IP1 mRNA (PMID 27188386)
- [NOG protein co-treated with Valproic Acid co-treated with the compound co-treated with 4-(5-benzo(1,3)dioxol-5-yl-4-pyridin-2-yl-1H-imidazol-2-yl)benzamide] results in increased expression of MID1IP1 mRNA (PMID 27188386)
- [NOG protein co-treated with Vorinostat co-treated with the compound co-treated with 4-(5-benzo(1,3)dioxol-5-yl-4-pyridin-2-yl-1H-imidazol-2-yl)benzamide] results in increased expression of MID1IP1 mRNA (PMID 27188386)
- [NOG protein co-treated with Phenylmercuric Acetate co-treated with the compound co-treated with 4-(5-benzo(1,3)dioxol-5-yl-4-pyridin-2-yl-1H-imidazol-2-yl)benzamide] results in increased expression of MIDEAS mRNA (PMID 27188386)
- [NOG protein co-treated with trichostatin A co-treated with the compound co-treated with 4-(5-benzo(1,3)dioxol-5-yl-4-pyridin-2-yl-1H-imidazol-2-yl)benzamide] results in increased expression of MIDEAS mRNA (PMID 27188386)
- [NOG protein co-treated with Valproic Acid co-treated with the compound co-treated with 4-(5-benzo(1,3)dioxol-5-yl-4-pyridin-2-yl-1H-imidazol-2-yl)benzamide] results in increased expression of MIDEAS mRNA (PMID 27188386)
- [NOG protein co-treated with trichostatin A co-treated with the compound co-treated with 4-(5-benzo(1,3)dioxol-5-yl-4-pyridin-2-yl-1H-imidazol-2-yl)benzamide] results in decreased expression of MIDN mRNA (PMID 27188386)
- [NOG protein co-treated with Valproic Acid co-treated with the compound co-treated with 4-(5-benzo(1,3)dioxol-5-yl-4-pyridin-2-yl-1H-imidazol-2-yl)benzamide] results in decreased expression of MIDN mRNA (PMID 27188386)
- [NOG protein co-treated with trichostatin A co-treated with the compound co-treated with 4-(5-benzo(1,3)dioxol-5-yl-4-pyridin-2-yl-1H-imidazol-2-yl)benzamide] results in decreased expression of MIER3 mRNA (PMID 27188386)
- [NOG protein co-treated with Valproic Acid co-treated with the compound co-treated with 4-(5-benzo(1,3)dioxol-5-yl-4-pyridin-2-yl-1H-imidazol-2-yl)benzamide] results in decreased expression of MIER3 mRNA (PMID 27188386)
- [NOG protein co-treated with mercuric bromide co-treated with the compound co-treated with 4-(5-benzo(1,3)dioxol-5-yl-4-pyridin-2-yl-1H-imidazol-2-yl)benzamide] results in decreased expression of MIF4GD mRNA (PMID 27188386)
- [NOG protein co-treated with p-Chloromercuribenzoic Acid co-treated with the compound co-treated with 4-(5-benzo(1,3)dioxol-5-yl-4-pyridin-2-yl-1H-imidazol-2-yl)benzamide] results in decreased expression of MIF4GD mRNA (PMID 27188386)
- [NOG protein co-treated with Phenylmercuric Acetate co-treated with the compound co-treated with 4-(5-benzo(1,3)dioxol-5-yl-4-pyridin-2-yl-1H-imidazol-2-yl)benzamide] results in decreased expression of MIF4GD mRNA (PMID 27188386)
- [NOG protein co-treated with Mercuric Chloride co-treated with the compound co-treated with 4-(5-benzo(1,3)dioxol-5-yl-4-pyridin-2-yl-1H-imidazol-2-yl)benzamide] results in increased expression of MIGA1 mRNA (PMID 27188386)
- [NOG protein co-treated with Phenylmercuric Acetate co-treated with the compound co-treated with 4-(5-benzo(1,3)dioxol-5-yl-4-pyridin-2-yl-1H-imidazol-2-yl)benzamide] results in increased expression of MIGA1 mRNA (PMID 27188386)
- [NOG protein co-treated with Valproic Acid co-treated with the compound co-treated with 4-(5-benzo(1,3)dioxol-5-yl-4-pyridin-2-yl-1H-imidazol-2-yl)benzamide] results in decreased expression of MIGA1 mRNA (PMID 27188386)
- [NOG protein co-treated with Valproic Acid co-treated with the compound co-treated with 4-(5-benzo(1,3)dioxol-5-yl-4-pyridin-2-yl-1H-imidazol-2-yl)benzamide] results in increased expression of MINDY3 mRNA (PMID 27188386)
- [NOG protein co-treated with Valproic Acid co-treated with the compound co-treated with 4-(5-benzo(1,3)dioxol-5-yl-4-pyridin-2-yl-1H-imidazol-2-yl)benzamide] results in increased expression of MIPEP mRNA (PMID 27188386)
- [NOG protein co-treated with Phenylmercuric Acetate co-treated with the compound co-treated with 4-(5-benzo(1,3)dioxol-5-yl-4-pyridin-2-yl-1H-imidazol-2-yl)benzamide] results in increased expression of MIR100HG mRNA (PMID 27188386)
- [NOG protein co-treated with Phenylmercuric Acetate co-treated with the compound co-treated with 4-(5-benzo(1,3)dioxol-5-yl-4-pyridin-2-yl-1H-imidazol-2-yl)benzamide] results in decreased expression of MIR101-1 mRNA (PMID 27188386)
- [NOG protein co-treated with Valproic Acid co-treated with the compound co-treated with 4-(5-benzo(1,3)dioxol-5-yl-4-pyridin-2-yl-1H-imidazol-2-yl)benzamide] results in decreased expression of MIR101-1 mRNA (PMID 27188386)
- [NOG protein co-treated with entinostat co-treated with the compound co-treated with 4-(5-benzo(1,3)dioxol-5-yl-4-pyridin-2-yl-1H-imidazol-2-yl)benzamide] results in decreased expression of MIR124-2HG mRNA (PMID 27188386)
- [NOG protein co-treated with mercuric bromide co-treated with the compound co-treated with 4-(5-benzo(1,3)dioxol-5-yl-4-pyridin-2-yl-1H-imidazol-2-yl)benzamide] results in decreased expression of MIR124-2HG mRNA (PMID 27188386)
- [NOG protein co-treated with Panobinostat co-treated with the compound co-treated with 4-(5-benzo(1,3)dioxol-5-yl-4-pyridin-2-yl-1H-imidazol-2-yl)benzamide] results in decreased expression of MIR124-2HG mRNA (PMID 27188386)
- [NOG protein co-treated with p-Chloromercuribenzoic Acid co-treated with the compound co-treated with 4-(5-benzo(1,3)dioxol-5-yl-4-pyridin-2-yl-1H-imidazol-2-yl)benzamide] results in decreased expression of MIR124-2HG mRNA (PMID 27188386)
- [NOG protein co-treated with Phenylmercuric Acetate co-treated with the compound co-treated with 4-(5-benzo(1,3)dioxol-5-yl-4-pyridin-2-yl-1H-imidazol-2-yl)benzamide] results in decreased expression of MIR124-2HG mRNA (PMID 27188386)
- [NOG protein co-treated with trichostatin A co-treated with the compound co-treated with 4-(5-benzo(1,3)dioxol-5-yl-4-pyridin-2-yl-1H-imidazol-2-yl)benzamide] results in decreased expression of MIR124-2HG mRNA (PMID 27188386)
- [NOG protein co-treated with Valproic Acid co-treated with the compound co-treated with 4-(5-benzo(1,3)dioxol-5-yl-4-pyridin-2-yl-1H-imidazol-2-yl)benzamide] results in decreased expression of MIR124-2HG mRNA (PMID 27188386)
- [NOG protein co-treated with trichostatin A co-treated with the compound co-treated with 4-(5-benzo(1,3)dioxol-5-yl-4-pyridin-2-yl-1H-imidazol-2-yl)benzamide] results in increased expression of MIR17HG mRNA (PMID 27188386)
- [NOG protein co-treated with entinostat co-treated with the compound co-treated with 4-(5-benzo(1,3)dioxol-5-yl-4-pyridin-2-yl-1H-imidazol-2-yl)benzamide] results in increased expression of MIR1915HG mRNA (PMID 27188386)
- [NOG protein co-treated with Phenylmercuric Acetate co-treated with the compound co-treated with 4-(5-benzo(1,3)dioxol-5-yl-4-pyridin-2-yl-1H-imidazol-2-yl)benzamide] results in increased expression of MIR205HG mRNA (PMID 27188386)
- [NOG protein co-treated with trichostatin A co-treated with the compound co-treated with 4-(5-benzo(1,3)dioxol-5-yl-4-pyridin-2-yl-1H-imidazol-2-yl)benzamide] results in increased expression of MIR205HG mRNA (PMID 27188386)
- [NOG protein co-treated with Phenylmercuric Acetate co-treated with the compound co-treated with 4-(5-benzo(1,3)dioxol-5-yl-4-pyridin-2-yl-1H-imidazol-2-yl)benzamide] results in increased expression of MIR21 mRNA (PMID 27188386)
- [NOG protein co-treated with Valproic Acid co-treated with the compound co-treated with 4-(5-benzo(1,3)dioxol-5-yl-4-pyridin-2-yl-1H-imidazol-2-yl)benzamide] results in increased expression of MIR21 mRNA (PMID 27188386)
- [NOG protein co-treated with mercuric bromide co-treated with the compound co-treated with 4-(5-benzo(1,3)dioxol-5-yl-4-pyridin-2-yl-1H-imidazol-2-yl)benzamide] results in decreased expression of MIR210HG mRNA (PMID 27188386)
- [NOG protein co-treated with p-Chloromercuribenzoic Acid co-treated with the compound co-treated with 4-(5-benzo(1,3)dioxol-5-yl-4-pyridin-2-yl-1H-imidazol-2-yl)benzamide] results in decreased expression of MIR210HG mRNA (PMID 27188386)
- [NOG protein co-treated with mercuric bromide co-treated with the compound co-treated with 4-(5-benzo(1,3)dioxol-5-yl-4-pyridin-2-yl-1H-imidazol-2-yl)benzamide] results in increased expression of MIR22HG mRNA (PMID 27188386)
- [NOG protein co-treated with Panobinostat co-treated with the compound co-treated with 4-(5-benzo(1,3)dioxol-5-yl-4-pyridin-2-yl-1H-imidazol-2-yl)benzamide] results in increased expression of MIR22HG mRNA (PMID 27188386)
- [NOG protein co-treated with p-Chloromercuribenzoic Acid co-treated with the compound co-treated with 4-(5-benzo(1,3)dioxol-5-yl-4-pyridin-2-yl-1H-imidazol-2-yl)benzamide] results in increased expression of MIR22HG mRNA (PMID 27188386)
- [NOG protein co-treated with Phenylmercuric Acetate co-treated with the compound co-treated with 4-(5-benzo(1,3)dioxol-5-yl-4-pyridin-2-yl-1H-imidazol-2-yl)benzamide] results in increased expression of MIR22HG mRNA (PMID 27188386)
- [NOG protein co-treated with trichostatin A co-treated with the compound co-treated with 4-(5-benzo(1,3)dioxol-5-yl-4-pyridin-2-yl-1H-imidazol-2-yl)benzamide] results in increased expression of MIR22HG mRNA (PMID 27188386)
- [NOG protein co-treated with Valproic Acid co-treated with the compound co-treated with 4-(5-benzo(1,3)dioxol-5-yl-4-pyridin-2-yl-1H-imidazol-2-yl)benzamide] results in increased expression of MIR22HG mRNA (PMID 27188386)
- [NOG protein co-treated with Phenylmercuric Acetate co-treated with the compound co-treated with 4-(5-benzo(1,3)dioxol-5-yl-4-pyridin-2-yl-1H-imidazol-2-yl)benzamide] results in increased expression of MIR30C2 mRNA (PMID 27188386)
- [NOG protein co-treated with trichostatin A co-treated with the compound co-treated with 4-(5-benzo(1,3)dioxol-5-yl-4-pyridin-2-yl-1H-imidazol-2-yl)benzamide] results in increased expression of MIR30C2 mRNA (PMID 27188386)
- [NOG protein co-treated with Valproic Acid co-treated with the compound co-treated with 4-(5-benzo(1,3)dioxol-5-yl-4-pyridin-2-yl-1H-imidazol-2-yl)benzamide] results in increased expression of MIR30C2 mRNA (PMID 27188386)
- [NOG protein co-treated with Vorinostat co-treated with the compound co-treated with 4-(5-benzo(1,3)dioxol-5-yl-4-pyridin-2-yl-1H-imidazol-2-yl)benzamide] results in increased expression of MIR30C2 mRNA (PMID 27188386)
- [NOG protein co-treated with Phenylmercuric Acetate co-treated with the compound co-treated with 4-(5-benzo(1,3)dioxol-5-yl-4-pyridin-2-yl-1H-imidazol-2-yl)benzamide] results in increased expression of MIR31HG mRNA (PMID 27188386)
- [NOG protein co-treated with p-Chloromercuribenzoic Acid co-treated with the compound co-treated with 4-(5-benzo(1,3)dioxol-5-yl-4-pyridin-2-yl-1H-imidazol-2-yl)benzamide] results in increased expression of MIR34A mRNA (PMID 27188386)
- [NOG protein co-treated with Valproic Acid co-treated with the compound co-treated with 4-(5-benzo(1,3)dioxol-5-yl-4-pyridin-2-yl-1H-imidazol-2-yl)benzamide] results in increased expression of MIR503HG mRNA (PMID 27188386)
- [NOG protein co-treated with p-Chloromercuribenzoic Acid co-treated with the compound co-treated with 4-(5-benzo(1,3)dioxol-5-yl-4-pyridin-2-yl-1H-imidazol-2-yl)benzamide] results in increased expression of MIR570HG mRNA (PMID 27188386)
- [NOG protein co-treated with Phenylmercuric Acetate co-treated with the compound co-treated with 4-(5-benzo(1,3)dioxol-5-yl-4-pyridin-2-yl-1H-imidazol-2-yl)benzamide] results in decreased expression of MIR600HG mRNA (PMID 27188386)
- [NOG protein co-treated with Phenylmercuric Acetate co-treated with the compound co-treated with 4-(5-benzo(1,3)dioxol-5-yl-4-pyridin-2-yl-1H-imidazol-2-yl)benzamide] results in decreased expression of MIS18A mRNA (PMID 27188386)
- [NOG protein co-treated with Phenylmercuric Acetate co-treated with the compound co-treated with 4-(5-benzo(1,3)dioxol-5-yl-4-pyridin-2-yl-1H-imidazol-2-yl)benzamide] results in decreased expression of MIS18BP1 mRNA (PMID 27188386)
- [NOG protein co-treated with trichostatin A co-treated with the compound co-treated with 4-(5-benzo(1,3)dioxol-5-yl-4-pyridin-2-yl-1H-imidazol-2-yl)benzamide] results in decreased expression of MIS18BP1 mRNA (PMID 27188386)
- [NOG protein co-treated with mercuric bromide co-treated with the compound co-treated with 4-(5-benzo(1,3)dioxol-5-yl-4-pyridin-2-yl-1H-imidazol-2-yl)benzamide] results in increased expression of MITF mRNA (PMID 27188386)
- [NOG protein co-treated with Phenylmercuric Acetate co-treated with the compound co-treated with 4-(5-benzo(1,3)dioxol-5-yl-4-pyridin-2-yl-1H-imidazol-2-yl)benzamide] results in increased expression of MITF mRNA (PMID 27188386)
- [NOG protein co-treated with trichostatin A co-treated with the compound co-treated with 4-(5-benzo(1,3)dioxol-5-yl-4-pyridin-2-yl-1H-imidazol-2-yl)benzamide] results in increased expression of MITF mRNA (PMID 27188386)
- [NOG protein co-treated with Valproic Acid co-treated with the compound co-treated with 4-(5-benzo(1,3)dioxol-5-yl-4-pyridin-2-yl-1H-imidazol-2-yl)benzamide] results in increased expression of MITF mRNA (PMID 27188386)
- [NOG protein co-treated with Vorinostat co-treated with the compound co-treated with 4-(5-benzo(1,3)dioxol-5-yl-4-pyridin-2-yl-1H-imidazol-2-yl)benzamide] results in increased expression of MITF mRNA (PMID 27188386)
- [NOG protein co-treated with methylmercuric chloride co-treated with the compound co-treated with 4-(5-benzo(1,3)dioxol-5-yl-4-pyridin-2-yl-1H-imidazol-2-yl)benzamide] results in increased expression of MKI67 mRNA (PMID 27188386)
- [NOG protein co-treated with Vorinostat co-treated with the compound co-treated with 4-(5-benzo(1,3)dioxol-5-yl-4-pyridin-2-yl-1H-imidazol-2-yl)benzamide] results in decreased expression of MKI67 mRNA (PMID 27188386)
- [NOG protein co-treated with methylmercuric chloride co-treated with the compound co-treated with 4-(5-benzo(1,3)dioxol-5-yl-4-pyridin-2-yl-1H-imidazol-2-yl)benzamide] results in decreased expression of MKLN1 mRNA (PMID 27188386)
- [NOG protein co-treated with p-Chloromercuribenzoic Acid co-treated with the compound co-treated with 4-(5-benzo(1,3)dioxol-5-yl-4-pyridin-2-yl-1H-imidazol-2-yl)benzamide] results in decreased expression of MKLN1 mRNA (PMID 27188386)
- [NOG protein co-treated with trichostatin A co-treated with the compound co-treated with 4-(5-benzo(1,3)dioxol-5-yl-4-pyridin-2-yl-1H-imidazol-2-yl)benzamide] results in increased expression of MKLN1 mRNA (PMID 27188386)
- [NOG protein co-treated with trichostatin A co-treated with the compound co-treated with 4-(5-benzo(1,3)dioxol-5-yl-4-pyridin-2-yl-1H-imidazol-2-yl)benzamide] results in decreased expression of MKRN1 mRNA (PMID 27188386)
- [NOG protein co-treated with Phenylmercuric Acetate co-treated with the compound co-treated with 4-(5-benzo(1,3)dioxol-5-yl-4-pyridin-2-yl-1H-imidazol-2-yl)benzamide] results in decreased expression of MLF1 mRNA (PMID 27188386)
- [NOG protein co-treated with entinostat co-treated with the compound co-treated with 4-(5-benzo(1,3)dioxol-5-yl-4-pyridin-2-yl-1H-imidazol-2-yl)benzamide] results in increased expression of MLKL mRNA (PMID 27188386)
- [NOG protein co-treated with Valproic Acid co-treated with the compound co-treated with 4-(5-benzo(1,3)dioxol-5-yl-4-pyridin-2-yl-1H-imidazol-2-yl)benzamide] results in increased expression of MLKL mRNA (PMID 27188386)
- [NOG protein co-treated with Phenylmercuric Acetate co-treated with the compound co-treated with 4-(5-benzo(1,3)dioxol-5-yl-4-pyridin-2-yl-1H-imidazol-2-yl)benzamide] results in decreased expression of MLLT10 mRNA (PMID 27188386)
- [NOG protein co-treated with Valproic Acid co-treated with the compound co-treated with 4-(5-benzo(1,3)dioxol-5-yl-4-pyridin-2-yl-1H-imidazol-2-yl)benzamide] affects the expression of MLLT10 mRNA (PMID 27188386)
- [NOG protein co-treated with Phenylmercuric Acetate co-treated with the compound co-treated with 4-(5-benzo(1,3)dioxol-5-yl-4-pyridin-2-yl-1H-imidazol-2-yl)benzamide] results in increased expression of MLLT11 mRNA (PMID 27188386)
- [NOG protein co-treated with Valproic Acid co-treated with the compound co-treated with 4-(5-benzo(1,3)dioxol-5-yl-4-pyridin-2-yl-1H-imidazol-2-yl)benzamide] results in increased expression of MLLT3 mRNA (PMID 27188386)
- [NOG protein co-treated with Valproic Acid co-treated with the compound co-treated with 4-(5-benzo(1,3)dioxol-5-yl-4-pyridin-2-yl-1H-imidazol-2-yl)benzamide] results in decreased expression of MLLT6 mRNA (PMID 27188386)
- [NOG protein co-treated with Phenylmercuric Acetate co-treated with the compound co-treated with 4-(5-benzo(1,3)dioxol-5-yl-4-pyridin-2-yl-1H-imidazol-2-yl)benzamide] results in increased expression of MLPH mRNA (PMID 27188386)
- [NOG protein co-treated with entinostat co-treated with the compound co-treated with 4-(5-benzo(1,3)dioxol-5-yl-4-pyridin-2-yl-1H-imidazol-2-yl)benzamide] results in increased expression of MLXIPL mRNA (PMID 27188386)
- [NOG protein co-treated with entinostat co-treated with the compound co-treated with 4-(5-benzo(1,3)dioxol-5-yl-4-pyridin-2-yl-1H-imidazol-2-yl)benzamide] results in decreased expression of MMAA mRNA (PMID 27188386)
- [NOG protein co-treated with mercuric bromide co-treated with the compound co-treated with 4-(5-benzo(1,3)dioxol-5-yl-4-pyridin-2-yl-1H-imidazol-2-yl)benzamide] results in decreased expression of MMAB mRNA (PMID 27188386)
- [NOG protein co-treated with p-Chloromercuribenzoic Acid co-treated with the compound co-treated with 4-(5-benzo(1,3)dioxol-5-yl-4-pyridin-2-yl-1H-imidazol-2-yl)benzamide] results in decreased expression of MMAB mRNA (PMID 27188386)
- [NOG protein co-treated with Phenylmercuric Acetate co-treated with the compound co-treated with 4-(5-benzo(1,3)dioxol-5-yl-4-pyridin-2-yl-1H-imidazol-2-yl)benzamide] results in decreased expression of MMAB mRNA (PMID 27188386)
- [NOG protein co-treated with Phenylmercuric Acetate co-treated with the compound co-treated with 4-(5-benzo(1,3)dioxol-5-yl-4-pyridin-2-yl-1H-imidazol-2-yl)benzamide] results in decreased expression of MMD mRNA (PMID 27188386)
- [NOG protein co-treated with entinostat co-treated with the compound co-treated with 4-(5-benzo(1,3)dioxol-5-yl-4-pyridin-2-yl-1H-imidazol-2-yl)benzamide] results in increased expression of MME mRNA (PMID 27188386)
- [NOG protein co-treated with Phenylmercuric Acetate co-treated with the compound co-treated with 4-(5-benzo(1,3)dioxol-5-yl-4-pyridin-2-yl-1H-imidazol-2-yl)benzamide] results in increased expression of MME mRNA (PMID 27188386)
- [NOG protein co-treated with Valproic Acid co-treated with the compound co-treated with 4-(5-benzo(1,3)dioxol-5-yl-4-pyridin-2-yl-1H-imidazol-2-yl)benzamide] results in increased expression of MME mRNA (PMID 27188386)
- the compound inhibits the reaction [Berberine inhibits the reaction [Lipopolysaccharides results in increased expression of MMP1 mRNA]] (PMID 40010574)
- the compound inhibits the reaction [Berberine inhibits the reaction [Lipopolysaccharides results in increased expression of MMP1 protein]] (PMID 40010574)
- [NOG protein co-treated with mercuric bromide co-treated with the compound co-treated with 4-(5-benzo(1,3)dioxol-5-yl-4-pyridin-2-yl-1H-imidazol-2-yl)benzamide] results in increased expression of MMP14 mRNA (PMID 27188386)
- [NOG protein co-treated with Panobinostat co-treated with the compound co-treated with 4-(5-benzo(1,3)dioxol-5-yl-4-pyridin-2-yl-1H-imidazol-2-yl)benzamide] results in increased expression of MMP14 mRNA (PMID 27188386)
- [NOG protein co-treated with Phenylmercuric Acetate co-treated with the compound co-treated with 4-(5-benzo(1,3)dioxol-5-yl-4-pyridin-2-yl-1H-imidazol-2-yl)benzamide] results in increased expression of MMP14 mRNA (PMID 27188386)
- [NOG protein co-treated with Valproic Acid co-treated with the compound co-treated with 4-(5-benzo(1,3)dioxol-5-yl-4-pyridin-2-yl-1H-imidazol-2-yl)benzamide] results in increased expression of MMP14 mRNA (PMID 27188386)
- [NOG protein co-treated with Vorinostat co-treated with the compound co-treated with 4-(5-benzo(1,3)dioxol-5-yl-4-pyridin-2-yl-1H-imidazol-2-yl)benzamide] results in increased expression of MMP14 mRNA (PMID 27188386)
- [NOG protein co-treated with entinostat co-treated with the compound co-treated with 4-(5-benzo(1,3)dioxol-5-yl-4-pyridin-2-yl-1H-imidazol-2-yl)benzamide] results in decreased expression of MMP16 mRNA (PMID 27188386)
- [NOG protein co-treated with Phenylmercuric Acetate co-treated with the compound co-treated with 4-(5-benzo(1,3)dioxol-5-yl-4-pyridin-2-yl-1H-imidazol-2-yl)benzamide] results in decreased expression of MMP16 mRNA (PMID 27188386)
- [NOG protein co-treated with trichostatin A co-treated with the compound co-treated with 4-(5-benzo(1,3)dioxol-5-yl-4-pyridin-2-yl-1H-imidazol-2-yl)benzamide] results in increased expression of MMP16 mRNA (PMID 27188386)

Compound: dorsomorphin (MeSH C516138)
